Pathway figure: Proteins of signaling pathways activated by ET-1 are targets for O-GlcNAc
Paper: O-GlcNAcylation: a novel pathway contributing to the effects of endothelin in the vasculature. Victor V. Lima, et al. Am J Physiol Regul Integr Comp Physiol. 2011 Feb;300(2):R236-R250. PMC3043796, F3
Text mining of the figure suggests these Homo sapiens genes: CA1, SRC, RHOA, RHO

Caption: Proteins of signaling pathways activated by ET-1 are targets for O-GlcNAc. Indicated in the figure are signaling proteins that play an important role in the vascular effects by ET-1 and that are subject to the posttranslational modification by O-GlcNAc (please refer to the text for more details and for abbreviations). G, targets of GlcNAcylation.
